phosphatidylethanolamine (18:1(11Z)/18:3(5Z,9Z,12Z)) (cpd30469) in ModelSEED biochemistry

Formed in:
- H2O [inside] + ATP [inside] + phosphatidylethanolamine (18:1(11Z)/18:3(5Z,9Z,12Z)) [inside] => ADP [inside] + Phosphate [inside] + H+ [inside] + phosphatidylethanolamine (18:1(11Z)/18:3(5Z,9Z,12Z)) [outside] (rxn34435)
- 2 NADH + O2 + 2 H+ + phosphatidylethanolamine (18:1(11Z)/18:2(9Z,12Z)) <=> 2 H2O + 2 NAD + phosphatidylethanolamine (18:1(11Z)/18:3(5Z,9Z,12Z)) (rxn35012)
- 1-Acyl-sn-glycero-3-phosphoethanolamine (18:1(11Z)) + pinolenyl-coa <=> CoA + phosphatidylethanolamine (18:1(11Z)/18:3(5Z,9Z,12Z)) (rxn35148)
Consumed in:
- 2 NADH + O2 + 2 H+ + phosphatidylethanolamine (18:1(11Z)/18:3(5Z,9Z,12Z)) <=> 2 H2O + 2 NAD + phosphatidylethanolamine (18:1(11Z)/18:4(5Z,9Z,12Z,15Z)) (rxn35017)
- H2O + phosphatidylethanolamine (18:1(11Z)/18:3(5Z,9Z,12Z)) <=> H+ + 1-Acyl-sn-glycero-3-phosphoethanolamine (18:1(11Z)) + pinolenic acid (18:3(5Z,9Z,12Z)) (rxn35189)
- H2O + phosphatidylethanolamine (18:1(11Z)/18:3(5Z,9Z,12Z)) <=> H+ + Aminoethanol + 1-(11Z)-octadecenoyl,2-(5Z,9Z,12Z)-octadecatrienoyl-sn-glycerol 3-phosphate (rxn35202)